AII amacrine cells participate in multiple signaling pathways
‘Illuminating Synapses and Circuitry in the Retina. Nicholas W. Oesch, et al. Curr Opin Neurobiol. ;21(2):238-244. PMC3092811, F2

AII amacrine cells participate in multiple signaling pathways. (A) In the classical pathway, AIIs receive excitatory ON input from rod bipolar cells (RB) and make sign-conserving electrical synapses to ON cone bipolar cells (On CB, green arrow) and sign-inverting inhibitory (glycinergic) synapses to OFF cone bipolars (Off CB, red arrow). (B) During photopic (daytime) vision, cone-driven ON cone bipolars signal through gap junctions to (green arrow) AIIs, which make direct glycinergic connections to OFF RGCs (off G, red arrow). See [,–]. (C) AIIs driven by ON cone bipolars also inhibit OFF cone bipolars, allowing the ON pathway to rectify the OFF pathway [].
